5-hydroxy-leucine (cpd35021) in ModelSEED biochemistry

formula C6H13NO3, charge 0, mass 147.174; SMILES C[C@@H](CO)C[C@H]([NH3+])C(=O)[O-]; InChIKey SDCAQJCTUOFAKD-UHNVWZDZSA-N

Synonyms: 5-hydroxyleucine

MetaCyc CPD-17723

Formed in:
- O2 + 2-Oxoglutarate + L-Leucine => CO2 + Succinate + 5-hydroxy-leucine (rxn46220)
Consumed in:
- O2 + 2-Oxoglutarate + 5-hydroxy-leucine => CO2 + Succinate + 2-amino-5,5-dihydroxy-4-methyl-pentanoic acid (rxn43679)